# DEPTOR+EEF1A1+MLST8+MTOR+PRR5+RICTOR
Organism: Homo sapiens
Identifier: complex of P42345_P68104_P85299_Q6R327_Q8TB45_Q9BVC4

Regulation collected from pathway and interaction resources:
1. DEPTOR (DEP domain-containing mTOR-interacting protein) inhibits DEPTOR+EEF1A1+MLST8+MTOR+PRR5+RICTOR [SIGNOR; PMID 19446321, 25628925]
2. DEPTOR+EEF1A1+MLST8+MTOR+PRR5+RICTOR complex activates DEPTOR+EEF1A1+MLST8+MTOR+PRR5+RICTOR [SIGNOR; PMID 10702316, 20022946]
3. TELO2 (Telomere length regulation protein TEL2 homolog) activates DEPTOR+EEF1A1+MLST8+MTOR+PRR5+RICTOR [SIGNOR; PMID 20427287]
4. TTI1 (TELO2-interacting protein 1 homolog) activates DEPTOR+EEF1A1+MLST8+MTOR+PRR5+RICTOR [SIGNOR; PMID 20427287]

Intercellular roles and location: intracellular